4-hydroxy-1,17-dioxo-2,3-seco-androstan-3-oyl-CoA (cpd45920) in ModelSEED biochemistry

formula C40H58N7O20P3S, charge -4, mass 1081.914; SMILES CC(=O)[C@@]1(C)C(C(O)C(=O)SCCNC(=O)CCNC(=O)[C@H](O)C(C)(C)COP(=O)([O-])OP(=O)([O-])OC[C@H]2O[C@@H](n3cnc4c(N)ncnc43)[C@H](O)[C@@H]2OP(=O)([O-])[O-])CC[C@@H]2[C@@H]1CC[C@]1(C)C(=O)CC[C@@H]21; InChIKey BPYFUNKRAYHQFK-OBAXRNQNSA-J

MetaCyc CPD-23378

Consumed in:
- 4-hydroxy-1,17-dioxo-2,3-seco-androstan-3-oyl-CoA => H2O + 1,17-dioxo-2,3-seco-androsta-4-en-3-oyl-CoA (rxn59579)
- 4-hydroxy-1,17-dioxo-2,3-seco-androstan-3-oyl-CoA => Acetyl-CoA + 2,5-seco-3,4-dinorandrost-1,5,17-trione (rxn60347)